An enzyme

Reaction
- L-dopa + O2 = 5-(L-alanin-3-yl)-2-hydroxy-cis,cis-muconate 6-semialdehyde

Reactions in KEGG
- Stizolobinate + NADH + H+ <=> 5-(L-Alanin-3-yl)-2-hydroxy-cis,cis-muconate 6-semialdehyde + NAD+ (R04600)
- Stizolobinate + NADPH + H+ <=> 5-(L-Alanin-3-yl)-2-hydroxy-cis,cis-muconate 6-semialdehyde + NADP+ (R04601)
- 3,4-Dihydroxy-L-phenylalanine + Oxygen <=> 5-(L-Alanin-3-yl)-2-hydroxy-cis,cis-muconate 6-semialdehyde (R02076)

Substrates
- L-dopa; O2

Products
- 5-(L-alanin-3-yl)-2-hydroxy-cis,cis-muconate 6-semialdehyde

Pathways
- Tyrosine metabolism (map00350)

The enzyme described above: stizolobinate synthase
EC 1.13.11.30
Class: Oxidoreductases > Acting on single donors with incorporation of molecular oxygen (oxygenases) > With incorporation of two atoms of oxygen
Systematic name: 3,4-dihydroxy-L-phenylalanine:oxygen 2,3-oxidoreductase (recyclizing)

Comment
- The intermediate product undergoes ring closure and oxidation, with NAD(P)+ as acceptor, to stizolobinic acid. The enzyme requires Zn2+.

History
- EC 1.13.11.30 created 1978

References
- Saito K and Komamine A. Biosynthesis of stizolobinic acid and stizolobic acid in higher plants. An enzyme system(s) catalyzing the conversion of dihydroxyphenylalanine into stizolobinic acid and stizolobic acid from etiolated seedlings of Stizolobium hassjoo. Eur J Biochem 68:237-43 (1976) PMID:9285
- Saito K and Komamine A. Biosynthesis of stizolobinic acid and stizolobic acid in higher plants. Eur J Biochem 82:385-92 (1978) PMID:624278
